# Apom
Organism: Mus musculus
Protein name: Apolipoprotein M

Receptors in cell-cell communication lists:
- Lrp2 (Low-density lipoprotein receptor-related protein 2): listed by CellTalkDB, ConnectomeDB2025; PMID 16099815